# SCF-FBW2
Type: complex
Organism: Homo sapiens
Identifier: SIGNOR-C525
Members: SKP1, CUL1, FBXW2

Curated causal relations that act on it:
CDC34 (Ubiquitin-conjugating enzyme E2 R1) up-regulates the activity of SCF-FBW2 (complex) by binding.
  Evidence (PMID 25425648; Homo sapiens): The ubiquitin-conjugating enzyme Cdc34 and ubiquitin ligase SCF are capable of building polyubiquitin chains onto protein substrates both rapidly and processively; this may be explained at least in part by the atypically fast rate of Cdc34 and SCF association.Here, we use protein cross-linking to demonstrate that the Cdc34-SCF interaction occurs in multiple conformations, where several residues from the Cdc34 acidic tail are capable of contacting a broad region of the SCF basic canyon. Similar patterns of cross-linking are also observed between Cdc34 and the Cul1 paralog Cul2, implicating the same mechanism for the Cdc34-SCF interaction in other members of the cullin-RING ubiquitin ligases.

CUL1 (Cullin-1) is a component of SCF-FBW2 (complex).
  Evidence (PMID 15640526; Homo sapiens, HEK-293 cell): FBW2 targets GCMa to the ubiquitin-proteasome degradation system. Here, we report the identification of an SCF complex as the GCM ubiquitin-protein isopeptide ligase (E3) that regulates human GCMa (hGCMa) degradation. We found that SKP1 and CUL1, two key components of the SCF complex, associate with hGCMa in vivo. We further identify the human F-box protein FBW2 (hFBW2) as the substrate recognition subunit in the SCF E3 complex for hGCMa. We show that hFBW2 interacts with hGCMa in a phosphorylation-dependent manner and promotes hGCMa ubiquitination. Supporting a critical role for hFBW2 in hGCMa degradation, knockdown of hFBW2 expression by RNA interference leads to a reduction in hGCMa ubiquitination and a concomitant increase in hGCMa protein stability. Our study identifies the SCF(hFBW2) E3 complex as the key machinery that targets hGCMa to the ubiquitin-proteasome degradation system

FBXW2 (F-box/WD repeat-containing protein 2) is a component of SCF-FBW2 (complex).
  Evidence (PMID 15640526; Homo sapiens, HEK-293 cell): FBW2 targets GCMa to the ubiquitin-proteasome degradation system. Here, we report the identification of an SCF complex as the GCM ubiquitin-protein isopeptide ligase (E3) that regulates human GCMa (hGCMa) degradation. We found that SKP1 and CUL1, two key components of the SCF complex, associate with hGCMa in vivo. We further identify the human F-box protein FBW2 (hFBW2) as the substrate recognition subunit in the SCF E3 complex for hGCMa. We show that hFBW2 interacts with hGCMa in a phosphorylation-dependent manner and promotes hGCMa ubiquitination. Supporting a critical role for hFBW2 in hGCMa degradation, knockdown of hFBW2 expression by RNA interference leads to a reduction in hGCMa ubiquitination and a concomitant increase in hGCMa protein stability. Our study identifies the SCF(hFBW2) E3 complex as the key machinery that targets hGCMa to the ubiquitin-proteasome degradation system

SKP1 (S-phase kinase-associated protein 1) is a component of SCF-FBW2 (complex).
  Evidence (PMID 15640526; Homo sapiens, HEK-293 cell): FBW2 targets GCMa to the ubiquitin-proteasome degradation system. Here, we report the identification of an SCF complex as the GCM ubiquitin-protein isopeptide ligase (E3) that regulates human GCMa (hGCMa) degradation. We found that SKP1 and CUL1, two key components of the SCF complex, associate with hGCMa in vivo. We further identify the human F-box protein FBW2 (hFBW2) as the substrate recognition subunit in the SCF E3 complex for hGCMa. We show that hFBW2 interacts with hGCMa in a phosphorylation-dependent manner and promotes hGCMa ubiquitination. Supporting a critical role for hFBW2 in hGCMa degradation, knockdown of hFBW2 expression by RNA interference leads to a reduction in hGCMa ubiquitination and a concomitant increase in hGCMa protein stability. Our study identifies the SCF(hFBW2) E3 complex as the key machinery that targets hGCMa to the ubiquitin-proteasome degradation system